Possible Homo sapiens genes, matched automatically to the figure's text: IFIH1, MAVS, IFNA1

Caption: Model of MDA5 filament formation and signal activation. MDA5 contains the 2CARD, helicase domain and CTD. Upon dsRNA binding, helicase-CTD forms a ring-like structure, which cooperatively stacks along dsRNA to assemble into a filament. Filament formation brings together neighboring 2CARDs into proximity and induces oligomerization of 2CARD alongside the filament. The 2CARD oligomer then triggers monomer-to-filament transition of MAVS and activates the downstream IFN signaling pathway.
Paper: MDA5 - filament, dynamics and disease. Yoandris del Toro Duany, et al. Curr Opin Virol. ;12:20-25. PMC4470736, Fig 2
Pathway figure: Model of MDA5 filament formation and signal activation
